Organisms with evidence: Campylobacter jejuni, Campylobacter jejuni jejuni NCTC 11168 = ATCC 700819
Source: MetaCyc
The source copy stores no step order; order and directions below are inferred from shared metabolites.

Reaction steps:
1. L-glutamine + β-D-fructofuranose 6-phosphate <=> L-glutamate + D-glucosamine 6-phosphate (EC 2.6.1.16)
   enzyme: L-glutamine—D-fructose-6-phosphate aminotransferase [Escherichia coli], encoded by glmS (b3729); inhibited by N-iodoacetylglucosamine 6-phosphate (irreversible), L-glutamate (competitive), 2-deoxy-2-amino glucitol-6-phosphate (competitive), 6-diazo-5-oxo-L-norleucine (competitive), pyridoxal 5'-phosphate (competitive), diethylpyrocarbonate, iodoacetamide (irreversible), pyridoxal 5'-phosphate, glutarate semialdehyde (irreversible), N3-(4-methoxyfumaroyl)-L-2,3-diaminopropanoate (competitive), L-glutamate-5-semialdehyde (competitive), N-3-fumaroyl-L-2,3-diaminopropanoate (competitive); located in cytosol
   enzyme: D-glucosamine-6-phosphate synthase [Campylobacter jejuni], encoded by ptmF (Q0P8S8) + ptmA (Q0P8S6)
   enzyme: glucosamine:fructose-6-phosphate aminotransferase, gene not recorded
   enzyme: glucosamine-6-phosphate synthase [Candida albicans], encoded by GFA1 (CAALFM_C302280CA); inhibited by UDP-N-acetyl-α-D-glucosamine (noncompetitive)
   enzyme: glutamine:fructose-6-phosphate amidotransferase [Rattus norvegicus], encoded by Gfpt1 (P82808); inhibited by UDP-N-acetyl-α-D-glucosamine (competitive), 5,5'-dithio-bis-2-nitrobenzoate, 4,4'-dithiodipyridine (competitive), 6-diazo-5-oxo-L-norleucine (competitive)
   enzyme: glutamine—fructose-6-phosphate transaminase [Sulfolobus tokodaii], encoded by glmS (STK_21860)
   enzyme: glucosamine-fructose-6-phosphate aminotransferase [Drosophila melanogaster], encoded by Gfat1 (Q9Y093); inhibited by UDP-N-acetyl-α-D-glucosamine
   enzyme: glutamine:fructose-6-phosphate amidotransferase [Homo sapiens], encoded by GFPT1 (Q06210); inhibited by GMP, UDP-N-acetyl-D-galactosamine, CMP, dTMP, UMP, N-acetyl-D-glucosamine 6-phosphate, UDP-N-acetyl-α-D-glucosamine (competitive), AMP, D-glucosamine 6-phosphate (competitive)
   enzyme: L-glutamine-D-fructose-6-phosphate aminotransferase [Arabidopsis thaliana], encoded by GFAT
2. D-glucosamine 6-phosphate <=> α-D-glucosamine 1-phosphate (EC 5.4.2.10)
   enzyme: phosphoglucosamine mutase [Escherichia coli], encoded by glmM (b3176); cofactors: glucosamine 1,6-diphosphate; located in cytosol
   enzyme: phosphoglucosamine mutase [Sulfolobus tokodaii], encoded by ST0242 (STK_02420)
   enzyme: phosphoglucosamine mutase [Campylobacter jejuni], encoded by pgmL (Q0P8K7)
3. H+ + α-D-glucosamine 1-phosphate + GTP => GDP-D-glucosamine + diphosphate (EC 2.7.7.-)
   enzyme: glucosamine-1-phosphate guanylyltransferase [Campylobacter jejuni], encoded by ptmE (Q0P8S9)
4. GDP-D-glucosamine + acetyl-CoA => H+ + GDP-N-acetyl-D-glucosamine + coenzyme A (EC 2.3.1.-)
   enzyme: GDP-glucosamine N-acetyltransferase [Campylobacter jejuni], encoded by glmU (Cj0821)
5. GDP-N-acetyl-D-glucosamine => GDP-2-acetamido-2,6-dideoxy-α-D-xylo-hexos-4-ulose + H2O (EC 4.2.1.-)
   enzyme: NAD-dependent GDP-N-acetylglucosamine 4.6-dehydratase, gene not recorded; cofactors: NAD+
   enzyme: NAD-dependent GDP-N-acetylglucosamine 4.6-dehydratase [Campylobacter jejuni], encoded by legB
6. GDP-2-acetamido-2,6-dideoxy-α-D-xylo-hexos-4-ulose + L-glutamate <=> GDP-4-amino-4,6-dideoxy-α-D-N-acetylglucosamine + 2-oxoglutarate (EC 2.6.1.-)
   enzyme: PLP-dependent GDP-4-amino-4,6-dideoxy-α-D-N-acetylglucosamine aminotransferase [Campylobacter jejuni], encoded by legC (Q0P8T7); cofactors: pyridoxal 5'-phosphate
7. GDP-4-amino-4,6-dideoxy-α-D-N-acetylglucosamine + acetyl-CoA => H+ + GDP-2,4-diacetamido-2,4,6-trideoxy-α-D-glucopyranose + coenzyme A (EC 2.3.1.-)
   enzyme: GDP-4-amino-4,6-dideoxy-α-D-N-acetylglucosamine N-acetyltransferase [Campylobacter jejuni], encoded by legH (Q0P8V9)
8. GDP-2,4-diacetamido-2,4,6-trideoxy-α-D-glucopyranose + H2O => 2,4-diacetamido-2,4,6-trideoxy-α-D-mannopyranose + GDP + H+ (EC 3.2.1.-)
   enzyme: GDP-2,4-diacetamido-2,4,6-trideoxy-α-D-glucopyranose hydrolase/2-epimerase [Campylobacter jejuni], encoded by legG (Cj1328)
9. 2,4-diacetamido-2,4,6-trideoxy-α-D-mannopyranose + phosphoenolpyruvate + H2O => 5,7-diacetamido-3,5,7,9-tetradeoxy-D-glycero-D-galacto-nonulopyranosonate + phosphate (EC 2.5.1.101)
   enzyme: legionaminate synthase [Campylobacter jejuni], encoded by legI (Cj1327)
   enzyme: N,N'-diacetyllegionaminate synthase [Legionella pneumophila], encoded by neuB (lpg0752)
10. CTP + 5,7-diacetamido-3,5,7,9-tetradeoxy-D-glycero-D-galacto-nonulopyranosonate => CMP-N,N'-diacetyllegionaminate + diphosphate (EC 2.7.7.82)
   enzyme: CMP-legionaminic acid synthase [Legionella pneumophila], encoded by neuA (lpg0751); cofactors: Mg2+
   enzyme: CMP-legionaminate synthase [Campylobacter jejuni], encoded by legF (Cj1331)

Genes (21): glmS, ptmF, ptmA, GFA1, Gfpt1, Gfat1, GFPT1, GFAT, glmM, ST0242, pgmL, ptmE, glmU, legB, legC, legH, legG, legI, neuB, neuA, legF

Pathway name: CMP-legionaminate biosynthesis I

Identifier: PWY-6749
Synonyms: CMP-legionaminic acid biosynthesis I,5,7-diacetamido-3,5,7,9-tetradeoxy-D-glycero-D-galacto-nonulosonic acid biosynthesis I; CMP-N, N-diacetyllegionaminate biosynthesis I
Pathway class: CMP-legionaminate biosynthesis
Expected taxonomic range: Bacteria
Key reactions: legionaminate synthase
References: PMID 11841250, 12180977, 10447878, 8168511, 17371878, 19282391, 16262798, 18063573, 11383892

Summary:
General Background

5,7-diacetamido-3,5,7,9-tetradeoxy-D-glycero-D-galacto-nonulopyranosonate (legionaminic acid, 5,7-diacetamido-3,5,7,9-tetradeoxy-D-glycero-D-galacto-nonulosonic acid) is part of the diverse sialic acid family of α-keto sugars. Members of this family mediate or modulate many cellular interactions in prokaryotes and eukaryotes. Many pathogenic organisms can display, bind, or catabolize sialic acids, helping them to evade host immune responses and invade cells (in [PMID 19282391]).

Bacteria incorporate sialic acid-like 5,7-diacetamido-3,5,7,9-tetradeoxy-nonulosonate derivatives into virulence-associated cell surface glycoconjugates which may include lipopolysaccharide (LPS), capsular polysaccharide, pili and flagella. These nonulosonate derivatives are unique to microorganisms and may show configurational differences as compared with sialic acid. 5,7-diacetamido-3,5,7,9-tetradeoxy-D-glycero-D-galacto-nonulopyranosonate is a nonulosonate derivative that shows the same D-glycero-D-galacto absolute configuration as sialic acid ( N-acetylneuraminate) (in [PMID 19282391]). It was first identified in 1994 as a component of Legionella pneumophila serogroup 1 LPS [PMID 8168511]. Its correct stereochemistry was determined in 2001 [PMID 11383892]. Legionella pneumophila serogroup 1 is the causative agent of Legionnaires' disease.

The gastrointestinal pathogen Campylobacter coli was shown to have novel 5,7-diacetamido-3,5,7,9-tetradeoxy-D-glycero-D-galacto-nonulopyranosonate derivatives O-linked to serine/threonine residues of flagellin, and genes critical to CMP-N,N'-diacetyllegionaminate biosynthesis were identified [PMID 17371878]. In the gastrointestinal pathogen Campylobacter jejuni jejuni NCTC 11168 = ATCC 700819 the complete biosynthetic pathway for CMP-N,N'-diacetyllegionaminate has been elucidated and was shown to involve genes in the Campylobacter flagellin glycosylation locus [PMID 19282391] (this pathway).

About This Pathway

The elucidation of this pathway was based on a combination of bioinformatic, comparative genomic, metabolomic, and functional analyses as discussed in [PMID 19282391]. Eleven recombinant enzymes involved in the biosynthesis of CMP-N,N'-diacetyllegionaminate (CMP-legionaminic acid) the CMP-activated form of 5,7-diacetamido-3,5,7,9-tetradeoxy-D-glycero-D-galacto-nonulopyranosonate (legionaminic acid) in Campylobacter jejuni jejuni NCTC 11168 = ATCC 700819 were purified and characterized and a biosynthetic pathway of CMP-N,N'-diacetyllegionaminate was proposed. The work also provided a method for the large-scale production of 5,7-diacetamido-3,5,7,9-tetradeoxy-D-glycero-D-galacto-nonulopyranosonate [PMID 19282391]. The pathway involves unique GDP-sugar intermediates, rather than the UDP-sugar intermediates found in other pathways (such as pathway CMP-pseudaminate biosynthesis), which may provide a means of independent pathway regulation (in [PMID 19282391]).

In this pathway PtmF and PtmA were found to efficiently convert β-D-fructofuranose 6-phosphate to D-glucosamine 6-phosphate. The isomerase PtmF was stabilized by copurification with glutaminase PtmA, and together they constituted an unfused D-glucosamine-6-phosphate synthase. The next committed step is catalyzed by a phosphoglucosamine mutase PgmL in a reversible reaction. PtmE is a nucleotidyltransferase with an absolute specificity for GTP when D-glucosamine 1-phosphate is the substrate (this allowed large-scale purification of GDP-D-glucosamine). In "one pot" enzymatic reactions, PtmF, PtmA, PgmL and PtmE converted β-D-fructofuranose 6-phosphate to GDP-D-glucosamine. Metabolites were purified and identified by capillary electrophoresis/mass spectrometry analysis and NMR spectroscopy [PMID 19282391].

Although still uncertain, the next step was proposed to involve a GlmU catalyzed acetylation of GDP-D-glucosamine to GDP-N-acetyl-D-glucosamine. The enzyme is known to be a bifunctional glucosamine-1-phosphate N-acetyltransferase/UDP-N-acetylglucosamine pyrophosphorylase. The enzyme converted GDP-D-glucosamine to GDP-N-acetyl-D-glucosamine, but not to completion. The authors stated that other candidate enzymes for this reaction are being screened [PMID 19282391].

The data and rationale used in elucidating the remaining biosynthetic route to 5,7-diacetamido-3,5,7,9-tetradeoxy-D-glycero-D-galacto-nonulopyranosonate (legionaminic acid) are detailed in [PMID 19282391]. Large scale biosynthesis of this compound could be achieved using two separate "one pot" reactions converting GDP-N-acetyl-D-glucosamine to GDP-2,4-diacetamido-2,4,6-trideoxy-α-D-glucopyranose, and this product to 5,7-diacetamido-3,5,7,9-tetradeoxy-D-glycero-D-galacto-nonulopyranosonate. LegF could efficiently catalyze production of CMP-N,N'-diacetyllegionaminate (CMP-legionaminic acid) [PMID 19282391].
